NAD(P)H-quinone oxidoreductase subunit U, chloroplastic
KEGG ortholog K23052
Symbol: ndhU
EC: 7.1.1.-

Functional classification
  KEGG Orthology (KO) > Not Included in Pathway or Brite > Unclassified: metabolism > Enzymes with EC numbers

Genes in model organisms
  Arabidopsis thaliana (thale cress): NdhU
  Oryza sativa japonica (Japanese rice): 4352264

References
  Yamamoto H et al. An Src homology 3 domain-like fold protein forms a ferredoxin binding site for the chloroplast NADH dehydrogenase-like complex in Arabidopsis. Plant Cell 23:1480-93 (2011) doi:10.1105/tpc.110.080291
  Yamamoto H and Shikanai T. In planta mutagenesis of Src homology 3 domain-like fold of NdhS, a ferredoxin-binding subunit of the chloroplast NADH dehydrogenase-like complex in  Arabidopsis: a conserved Arg-193 plays a critical role in ferredoxin binding. J Biol Chem 288:36328-37 (2013) doi:10.1074/jbc.M113.511584
